Reaction: Tetralin <-> 5,6,7,8-Tetrahydro-2-naphthoic acid (SABIO-RK)
Pathways: Microbial metabolism in diverse environments; Naphthalene degradation
KEGG Reaction: R06901